# TP73 (tumor protein p73)

Organism: Homo sapiens
Source: CollecTRI2
Regulator class: DNA-binding transcription factor
Content: signed links from curated resources and from text mining of abstracts (ExTRI2); counts in brackets are statements of an increase or a decrease

Activated targets (119):
- ADA (adenosine deaminase): ExTRI2, HTRI, GEREDB (4 up, 0 down); PMID 19861536, 14647469
- ADAM17 (ADAM metallopeptidase domain 17): ExTRI2; PMID 21503882
- AIFM1 (apoptosis inducing factor mitochondria associated 1): ExTRI2; PMID 14587038
- AK6 (adenylate kinase 6): ExTRI2; PMID 19177004
- AMOT (angiomotin): ExTRI2; PMID 36180740
- APOD (apolipoprotein D): ExTRI2 (3 up, 0 down); PMID 19001418
- ATG5 (autophagy related 5): ExTRI2 (4 up, 0 down); PMID 19001857, 23912709, 27671304
- BAK1 (BCL2 antagonist/killer 1): ExTRI2 (3 up, 0 down); PMID 21233848, 25971581, 22762546
- BAX (BCL2 associated X, apoptosis regulator): ExTRI2, TRRUST, GOA, NTNU Curated (40 up, 2 down); PMID 19067706, 18421303, 11748232, 15031205, 17346710, 17521288, 30574018, 21873427 and 42 more
- BBC3 (BCL2 binding component 3): ExTRI2, TRRUST, SIGNOR, GEREDB, DoRothEA_A (34 up, 3 down); PMID 17700533, 19421143, 20812030, 29755130, 18579560, 18565851, 22848379, 21873427 and 24 more
- BCL2L11 (BCL2 like 11): ExTRI2 (2 up, 0 down); PMID 20010785, 20921405, 17575126
- BID (BH3 interacting domain death agonist): GEREDB; PMID 16741250
- CASP1 (caspase 1): ExTRI2, GEREDB (13 up, 0 down); PMID 16135520, 17725714, 28212736, 21807636
- CASP2 (caspase 2): ExTRI2 (3 up, 0 down); PMID 11494133, 18611950
- CASP3 (caspase 3): ExTRI2, GEREDB (7 up, 0 down); PMID 18384375, 35896897, 26526304
- CASP5 (caspase 5): ExTRI2; PMID 17725714
- CCNE1 (cyclin E1): NTNU Curated; PMID 11526499
- CCNG1 (cyclin G1): ExTRI2 (2 up, 0 down); PMID 11193045, 12642871
- CDKN1A (cyclin dependent kinase inhibitor 1A): ExTRI2, TRRUST, GOA, SIGNOR, DoRothEA_A (53 up, 4 down); PMID 12841870, 17700533, 16193303, 19067706, 18421303, 21245298, 15031205, 16014176 and 58 more
- CDKN1B (cyclin dependent kinase inhibitor 1B): ExTRI2; PMID 24041868
- CDKN1C (cyclin dependent kinase inhibitor 1C): ExTRI2, GEREDB (10 up, 0 down); PMID 11891335, 17045206, 15985436, 16405903, 18513743, 30487319
- CDKN2A (cyclin dependent kinase inhibitor 2A): ExTRI2; PMID 20922462
- CRK (CRK proto-oncogene, adaptor protein): ExTRI2; PMID 22462553
- CRYAB (crystallin alpha B): ExTRI2, NTNU Curated (3 up, 0 down); PMID 19777343
- CSF2 (colony stimulating factor 2): ExTRI2; PMID 15126418
- CSF3 (colony stimulating factor 3): ExTRI2; PMID 15126418
- CUL4A (cullin 4A): ExTRI2; PMID 35519003
- DAPK2 (death associated protein kinase 2): ExTRI2 (2 up, 0 down); PMID 28978663
- DCTN6 (dynactin subunit 6): ExTRI2; PMID 24041868
- DDIT3 (DNA damage inducible transcript 3): ExTRI2 (2 up, 0 down); PMID 15116103, 25032846
- DMPK (DM1 protein kinase): ExTRI2 (2 up, 0 down); PMID 31480541
- DRAM1 (DNA damage regulated autophagy modulator 1): ExTRI2; PMID 22981223
- DRAM2 (DNA damage regulated autophagy modulator 2): ExTRI2; PMID 19556885
- E2F1 (E2F transcription factor 1): ExTRI2, TRRUST; PMID 19363520, 32092817
- EEF2K (eukaryotic elongation factor 2 kinase): ExTRI2 (2 up, 0 down); PMID 30507330
- ESCO2 (establishment of sister chromatid cohesion N-acetyltransferase 2): ExTRI2; PMID 20922462
- ESR1 (estrogen receptor 1): ExTRI2 (2 up, 0 down); PMID 30542717
- FAS (Fas cell surface death receptor): ExTRI2, GEREDB, NTNU Curated (5 up, 0 down); PMID 18343378, 15805279, 16741250, 19615968, 27622714
- FASN (fatty acid synthase): ExTRI2, HTRI, NTNU Curated; PMID 19861536, 16582625, 19517019
- FER1L4 (fer-1 like family member 4 (pseudogene)): ExTRI2; PMID 35198876
- FLOT2 (flotillin 2): ExTRI2 (2 up, 0 down); PMID 18296650
- FLT1 (fms related receptor tyrosine kinase 1): ExTRI2; PMID 20422012
- FOXJ1 (forkhead box J1): ExTRI2 (3 up, 0 down); PMID 26988441, 27257214, 26947080, 37131797, 31068677
- G6PD (glucose-6-phosphate dehydrogenase): ExTRI2 (2 up, 0 down); PMID 23811687
- GADD45A (growth arrest and DNA damage inducible alpha): ExTRI2, GEREDB (4 up, 0 down); PMID 10435630, 18760377, 11193045, 14587038
- GATA1 (GATA binding protein 1): ExTRI2; PMID 19509292
- GRAMD4 (GRAM domain containing 4): ExTRI2 (2 up, 0 down); PMID 21127500
- HAGH (hydroxyacylglutathione hydrolase): ExTRI2, GEREDB (3 up, 0 down); PMID 16831876
- HMGB1 (high mobility group box 1): ExTRI2; PMID 21807636, 28403886
- HMOX1 (heme oxygenase 1): NTNU Curated; PMID 21552291
- HSF1 (heat shock transcription factor 1): GEREDB; PMID 15081420
- IGFBP3 (insulin like growth factor binding protein 3): ExTRI2, GEREDB, NTNU Curated (4 up, 2 down); PMID 15713654, 26063735, 11193045
- IL4R (interleukin 4 receptor): ExTRI2 (3 up, 0 down); PMID 14678968
- ING1 (inhibitor of growth family member 1): ExTRI2; PMID 24041868
- IRF5 (interferon regulatory factor 5): ExTRI2, GEREDB (2 up, 0 down); PMID 20507321
- ITGB4 (integrin subunit beta 4): ExTRI2; PMID 29233040
- JAG1 (jagged canonical Notch ligand 1): ExTRI2, NTNU Curated (2 up, 0 down); PMID 11641404
- JAG2 (jagged canonical Notch ligand 2): ExTRI2, NTNU Curated (2 up, 0 down); PMID 11641404
- KCNQ1 (potassium voltage-gated channel subfamily Q member 1): GEREDB; PMID 11891335
- KRT5 (keratin 5): ExTRI2; PMID 37131797
- LIG4 (DNA ligase 4): ExTRI2; PMID 29511339
- MDM2 (MDM2 proto-oncogene): ExTRI2, TRRUST, DoRothEA_A (10 up, 1 down); PMID 10469568, 12241107, 10744705, 11245471, 17535448, 11115495, 10207051, 16209341 and 4 more
- MIR145 (microRNA 145): ExTRI2 (2 up, 0 down); PMID 22093444, 20922462, 20485546
- MIR200A (microRNA 200a): ExTRI2 (2 up, 0 down); PMID 25972084
- MIR34A (microRNA 34a): ExTRI2 (4 up, 1 down); PMID 22160706, 22160687, 26459758, 20922462, 27919789
- MOK (MOK protein kinase): ExTRI2; PMID 28403886
- NAV3 (neuron navigator 3): ExTRI2 (2 up, 0 down); PMID 32029709
- NBL1 (NBL1, DAN family BMP antagonist): ExTRI2; PMID 12150978
- NCAM1 (neural cell adhesion molecule 1): ExTRI2, GEREDB (3 up, 0 down); PMID 10809758
- NCOA4 (nuclear receptor coactivator 4): ExTRI2; PMID 11956239
- NEU1 (neuraminidase 1): ExTRI2; PMID 30700826
- NEU4 (neuraminidase 4): ExTRI2 (3 up, 0 down); PMID 30700826
- NGFR (nerve growth factor receptor): ExTRI2 (3 up, 0 down); PMID 32285119, 24190996
- NLRC4 (NLR family CARD domain containing 4): ExTRI2 (2 up, 0 down); PMID 17535448
- PARP1 (poly(ADP-ribose) polymerase 1): ExTRI2; PMID 20665144
- PDGFB (platelet derived growth factor subunit B): ExTRI2, GEREDB (2 up, 0 down); PMID 11704858
- PEBP1 (phosphatidylethanolamine binding protein 1): ExTRI2; PMID 20922462
- PIGF (phosphatidylinositol glycan anchor biosynthesis class F): ExTRI2; PMID 11704858
- PMAIP1 (phorbol-12-myristate-13-acetate-induced protein 1): ExTRI2, TRRUST, SIGNOR, DoRothEA_A (13 up, 3 down); PMID 17700533, 22718761, 20195489, 20591651, 22002055, 16899408, 18343378, 22590594 and 11 more
- PML (PML nuclear body scaffold): ExTRI2; PMID 34912007, 19111652
- POSTN (periostin): ExTRI2 (2 up, 0 down); PMID 26930720, 21290209
- PRKCD (protein kinase C delta): ExTRI2 (2 up, 0 down); PMID 16959223, 19838205
- PRODH (proline dehydrogenase 1): ExTRI2, NTNU Curated; PMID 23861960
- PSRC1 (proline and serine rich coiled-coil 1): ExTRI2 (2 up, 0 down); PMID 12082536, 15111131, 12427559
- PTEN (phosphatase and tensin homolog): ExTRI2; PMID 20922462
- RAD51 (RAD51 recombinase): ExTRI2; PMID 19816568, 30301882, 29511339
- RAD52 (RAD52 DNA repair protein): ExTRI2; PMID 29511339
- RB1 (RB transcriptional corepressor 1): ExTRI2 (2 up, 0 down); PMID 10809758, 17045206
- REV3L (REV3 like, DNA directed polymerase zeta catalytic subunit): ExTRI2; PMID 35519003
- RFX2 (regulatory factor X2): ExTRI2; PMID 27257214, 31068677
- RFX3 (regulatory factor X3): ExTRI2; PMID 27257214, 31068677
- RNF144B (ring finger protein 144B): ExTRI2; PMID 20615966
- RPP14 (ribonuclease P/MRP subunit p14): ExTRI2; PMID 11526499
- RRM2B (ribonucleotide reductase regulatory TP53 inducible subunit M2B): ExTRI2, GEREDB; PMID 10980602
- S100A2 (S100 calcium binding protein A2): ExTRI2, NTNU Curated (2 up, 0 down); PMID 16449968, 18388131
- SCN3B (sodium voltage-gated channel beta subunit 3): ExTRI2; PMID 15334053
- SERPINB5 (serpin family B member 5): ExTRI2, TFactS, GEREDB (3 up, 0 down); PMID 15578720, 23475637
- SERPINF1 (serpin family F member 1): ExTRI2, GEREDB (3 up, 0 down); PMID 15856012, 18546269
- SFN (stratifin): ExTRI2 (5 up, 0 down); PMID 22848285, 16814250, 11193045
- SHH (sonic hedgehog signaling molecule): ExTRI2, GEREDB (2 up, 0 down); PMID 17050669
- SLC16A3 (solute carrier family 16 member 3): ExTRI2; PMID 37162520
- SLC5A5 (solute carrier family 5 member 5): ExTRI2; PMID 24052075
- SMAD4 (SMAD family member 4): ExTRI2 (2 up, 0 down); PMID 37568607
- SMAD6 (SMAD family member 6): ExTRI2; PMID 28880267
- SOX2 (SRY-box transcription factor 2): ExTRI2; PMID 20977890
- STK11 (serine/threonine kinase 11): ExTRI2; PMID 28071670
- TAP1 (transporter 1, ATP binding cassette subfamily B member): ExTRI2; PMID 10618714
- TH (tyrosine hydroxylase): ExTRI2; PMID 23271007
- TP53 (tumor protein p53): ExTRI2, GEREDB (14 up, 5 down); PMID 20516129, 16849542, 11245471, 18234963, 10606650, 19923910, 29615516, 29138581 and 16 more
- TP53AIP1 (tumor protein p53 regulated apoptosis inducing protein 1): ExTRI2 (3 up, 0 down); PMID 15031205, 15893728, 30574018, 27671304, 12782576, 16467208, 11804596
- TP53I3 (tumor protein p53 inducible protein 3): ExTRI2, GEREDB (3 up, 0 down); PMID 10777217, 14729977
- TP53INP1 (tumor protein p53 inducible nuclear protein 1): ExTRI2; PMID 26512655, 23717325
- TRAF4 (TNF receptor associated factor 4): ExTRI2; PMID 18087216
- TRIM22 (tripartite motif containing 22): ExTRI2; PMID 15064739
- TSLP (thymic stromal lymphopoietin): ExTRI2; PMID 28655470
- UVRAG (UV radiation resistance associated): ExTRI2; PMID 19001857, 24556686
- VDR (vitamin D receptor): ExTRI2, TRRUST, GEREDB (6 up, 0 down); PMID 17716971, 30972950
- YBX1 (Y-box binding protein 1): ExTRI2, NTNU Curated (4 up, 0 down); PMID 12080043
- YPEL3 (yippee like 3): ExTRI2; PMID 21196260

Repressed targets (69):
- MYCN (MYCN proto-oncogene, bHLH transcription factor): ExTRI2 (0 up, 2 down); PMID 18583365, 10809758
- ZNF281 (zinc finger protein 281): ExTRI2; PMID 29941555
- BIRC5 (baculoviral IAP repeat containing 5): TRRUST, GEREDB; PMID 19067706, 12748190
- MAPK3 (mitogen-activated protein kinase 3): ExTRI2; PMID 37568607
- NOS2 (nitric oxide synthase 2): ExTRI2 (0 up, 3 down); PMID 30753884
- ABL1 (ABL proto-oncogene 1, non-receptor tyrosine kinase): ExTRI2; PMID 22592019
- OCLN (occludin): ExTRI2; PMID 36341818
- EPHA2 (EPH receptor A2): ExTRI2, NTNU Curated (1 up, 1 down); PMID 11641774, 18339848
- VEGFA (vascular endothelial growth factor A): ExTRI2, NTNU Curated (1 up, 6 down); PMID 10918605, 21244789, 11704858, 18546269
- ABCB1 (ATP binding cassette subfamily B member 1): ExTRI2, GEREDB; PMID 15634666, 21807636
- MCL1 (MCL1 apoptosis regulator, BCL2 family member): ExTRI2; PMID 27091351
- IAPP (islet amyloid polypeptide): ExTRI2; PMID 26652033
- NOTCH1 (notch receptor 1): ExTRI2; PMID 31712410
- STMN1 (stathmin 1): ExTRI2, GEREDB (0 up, 2 down); PMID 12748190
- PDE1A (phosphodiesterase 1A): ExTRI2; PMID 20807569
- CCND1 (cyclin D1): ExTRI2, GEREDB (1 up, 2 down); PMID 16526280, 29434772, 17496887
- IFNG (interferon gamma): ExTRI2 (0 up, 2 down); PMID 32193462
- NECTIN2 (nectin cell adhesion molecule 2): ExTRI2; PMID 36341818
- CDC25A (cell division cycle 25A): ExTRI2, NTNU Curated (0 up, 2 down); PMID 17001315
- SP1 (Sp1 transcription factor): GEREDB; PMID 15737644
- SIVA1 (SIVA1 apoptosis inducing factor): ExTRI2 (2 up, 1 down); PMID 20812030
- WNT4 (Wnt family member 4): ExTRI2, GEREDB (3 up, 1 down); PMID 20161747, 16343436
- FGFR3 (fibroblast growth factor receptor 3): ExTRI2 (1 up, 1 down); PMID 20298673, 28043938, 28779179
- MAPK8 (mitogen-activated protein kinase 8): ExTRI2 (1 up, 1 down); PMID 18786355, 22462553
- MIR449A (microRNA 449a): ExTRI2; PMID 31068677, 20485546
- CDK5 (cyclin dependent kinase 5): ExTRI2; PMID 22592019
- TERT (telomerase reverse transcriptase): ExTRI2, TRRUST, TFactS, GEREDB, NTNU Curated, DoRothEA_A (0 up, 6 down); PMID 16205639, 16234237, 22496369
- LEF1 (lymphoid enhancer binding factor 1): ExTRI2; PMID 27919789
- ECM1 (extracellular matrix protein 1): ExTRI2 (0 up, 2 down); PMID 31712410
- FGF2 (fibroblast growth factor 2): ExTRI2, GEREDB (2 up, 3 down); PMID 11704858, 21244789
- PTH1R (parathyroid hormone 1 receptor): ExTRI2; PMID 28043938
- DYRK1A (dual specificity tyrosine phosphorylation regulated kinase 1A): ExTRI2; PMID 22751441
- FOXO3 (forkhead box O3): ExTRI2 (4 up, 1 down); PMID 20564353
- CDH1 (cadherin 1): ExTRI2 (1 up, 1 down); PMID 37568607, 22457351, 24304275
- ITGA6 (integrin subunit alpha 6): ExTRI2; PMID 36341818
- BCL2 (BCL2 apoptosis regulator): ExTRI2 (4 up, 4 down); PMID 25971581, 21036719, 16235026, 27807512, 29755130, 16413463, 35896897, 22762546 and 4 more
- CXCR5 (C-X-C motif chemokine receptor 5): ExTRI2; PMID 29107083
- NR3C1 (nuclear receptor subfamily 3 group C member 1): ExTRI2 (1 up, 4 down); PMID 17150106
- TNFRSF10B (TNF receptor superfamily member 10b): ExTRI2 (10 up, 3 down); PMID 36721000, 26843620, 35149588, 22076304, 35373292
- UHRF1 (ubiquitin like with PHD and ring finger domains 1): ExTRI2 (1 up, 3 down); PMID 20026309, 21496237, 20807569, 22762546
- TIGAR (TP53 induced glycolysis regulatory phosphatase): ExTRI2 (2 up, 1 down); PMID 26247727, 26652033
- CREBBP (CREB binding lysine acetyltransferase): ExTRI2; PMID 31324005
- IGF1R (insulin like growth factor 1 receptor): ExTRI2, NTNU Curated (0 up, 3 down); PMID 16181796
- VIM (vimentin): ExTRI2; PMID 27919789
- BCL2L1 (BCL2 like 1): ExTRI2; PMID 21036719, 18060474
- CCNB1 (cyclin B1): ExTRI2, GEREDB (0 up, 3 down); PMID 15737644
- RELN (reelin): ExTRI2; PMID 12077194
- APAF1 (apoptotic peptidase activating factor 1): ExTRI2 (1 up, 1 down); PMID 15483136, 27091351, 25752998
- CXCL3 (C-X-C motif chemokine ligand 3): ExTRI2; PMID 22976836
- CTNNB1 (catenin beta 1): ExTRI2 (0 up, 3 down); PMID 27919789, 22457351, 31324005, 24304275
- CDH2 (cadherin 2): ExTRI2; PMID 36341818
- THBS1 (thrombospondin 1): ExTRI2; PMID 11704858
- TNF (tumor necrosis factor): ExTRI2; PMID 22976836
- CKS1BP7 (CDC28 protein kinase regulatory subunit 1B pseudogene 7): ExTRI2 (0 up, 2 down); PMID 17377499
- PDGFRB (platelet derived growth factor receptor beta): ExTRI2, NTNU Curated (1 up, 3 down); PMID 15454570, 24725405, 19952113
- CKS2 (CDC28 protein kinase regulatory subunit 2): ExTRI2, NTNU Curated (0 up, 3 down); PMID 17336302
- BMP7 (bone morphogenetic protein 7): ExTRI2; PMID 20038543
- CDK1 (cyclin dependent kinase 1): ExTRI2, HTRI, TRRUST, GEREDB, NTNU Curated, DoRothEA_A (1 up, 4 down); PMID 19861536, 19067706, 11593387
- ITCH (itchy E3 ubiquitin protein ligase): ExTRI2; PMID 18701449
- CKS1B (CDC28 protein kinase regulatory subunit 1B): NTNU Curated; PMID 17377499
- GSK3B (glycogen synthase kinase 3 beta): ExTRI2; PMID 22592019
- EGFR (epidermal growth factor receptor): NTNU Curated; PMID 19597475
- GLS2 (glutaminase 2): ExTRI2 (2 up, 1 down); PMID 29274472, 24121663, 25997017, 24186203, 26652033, 26907686
- SNAI1 (snail family transcriptional repressor 1): ExTRI2 (0 up, 3 down); PMID 30668428, 37568607
- CDC25C (cell division cycle 25C): ExTRI2, HTRI, NTNU Curated (0 up, 3 down); PMID 19861536, 11396965
- PLK1 (polo like kinase 1): NTNU Curated; PMID 23948487
- HES1 (hes family bHLH transcription factor 1): ExTRI2; PMID 31712410
- MYC (MYC proto-oncogene, bHLH transcription factor): ExTRI2 (0 up, 4 down); PMID 28054503, 30145367, 22762546, 20922462
- AFP (alpha fetoprotein): ExTRI2, NTNU Curated (0 up, 9 down); PMID 16203738, 37774228

Targets with no sign in the literature, given a positive sign by the database's default rules (59):
- RIPK1 (receptor interacting serine/threonine kinase 1): ExTRI2; PMID 27671304
- PCNA (proliferating cell nuclear antigen): ExTRI2; PMID 35519003
- TAT (tyrosine aminotransferase): ExTRI2; PMID 16235026
- EGR2 (early growth response 2): ExTRI2; PMID 21042708
- MIR607 (microRNA 607): ExTRI2; PMID 31432138
- HEY2 (hes related family bHLH transcription factor with YRPW motif 2): ExTRI2; PMID 21074438
- FOXO1 (forkhead box O1): ExTRI2; PMID 17575126
- CLCA2 (chloride channel accessory 2): ExTRI2; PMID 22990203
- DNALI1 (dynein axonemal light intermediate chain 1): ExTRI2; PMID 31068677
- GDF15 (growth differentiation factor 15): ExTRI2; PMID 17276395
- PGR (progesterone receptor): ExTRI2; PMID 24449892
- PRODH2 (proline dehydrogenase 2): ExTRI2; PMID 23861960
- SUSD6 (sushi domain containing 6): ExTRI2; PMID 24652652
- ACTB (actin beta): ExTRI2; PMID 8913639
- IGHMBP2 (immunoglobulin mu DNA binding protein 2): ExTRI2; PMID 26943320
- CCND2 (cyclin D2): ExTRI2; PMID 31432138
- COX4I1 (cytochrome c oxidase subunit 4I1): ExTRI2; PMID 22987635, 26375672
- MIR134 (microRNA 134): ExTRI2; PMID 20485546
- MLH3 (mutL homolog 3): ExTRI2; PMID 19558638
- RBM38 (RNA binding motif protein 38): ExTRI2; PMID 22508983
- DGCR8 (DGCR8 microprocessor complex subunit): ExTRI2; PMID 20485546
- ATG7 (autophagy related 7): ExTRI2; PMID 19001857
- CASP9 (caspase 9): ExTRI2; PMID 25971581
- RBBP6 (RB binding protein 6, ubiquitin ligase): ExTRI2; PMID 20485546
- MIR1246 (microRNA 1246): ExTRI2; PMID 22751441
- MIR200C (microRNA 200c): ExTRI2; PMID 20485546
- SMUG1 (single-strand-selective monofunctional uracil-DNA glycosylase 1): ExTRI2; PMID 21891782
- FOSL1 (FOS like 1, AP-1 transcription factor subunit): ExTRI2, GEREDB; PMID 17496887
- RCC2 (regulator of chromosome condensation 2): ExTRI2; PMID 34750516
- MFGE8 (milk fat globule EGF and factor V/VIII domain containing): ExTRI2; PMID 21127199
- IL1B (interleukin 1 beta): ExTRI2; PMID 28212736
- AEN (apoptosis enhancing nuclease): ExTRI2; PMID 20429933
- MUTYH (mutY DNA glycosylase): ExTRI2; PMID 21891782
- TRIM32 (tripartite motif containing 32): ExTRI2; PMID 23828567
- CAV1 (caveolin 1): ExTRI2; PMID 26337278
- BIK (BCL2 interacting killer): ExTRI2; PMID 22873408
- POLD2 (DNA polymerase delta 2, accessory subunit): HTRI; PMID 19861536
- PLPP1 (phospholipid phosphatase 1): ExTRI2, GEREDB; PMID 17169329
- CASP8 (caspase 8): ExTRI2; PMID 21801448
- AQP3 (aquaporin 3 (Gill blood group)): ExTRI2, TRRUST, NTNU Curated; PMID 11231003
- DUSP10 (dual specificity phosphatase 10): ExTRI2; PMID 28674078
- IL12RB2 (interleukin 12 receptor subunit beta 2): ExTRI2; PMID 32193462
- DROSHA (drosha ribonuclease III): ExTRI2; PMID 20485546
- CDKN2B (cyclin dependent kinase inhibitor 2B): ExTRI2; PMID 24449892
- CYLD (CYLD lysine 63 deubiquitinase): ExTRI2; PMID 27671304
- CABLES1 (Cdk5 and Abl enzyme substrate 1): TRRUST, TFactS, DoRothEA_A; PMID 11706030
- FDXR (ferredoxin reductase): ExTRI2, TRRUST; PMID 12370809, 32304229
- BGN (biglycan): ExTRI2; PMID 26943320
- CCND3 (cyclin D3): HTRI; PMID 19861536
- JUN (Jun proto-oncogene, AP-1 transcription factor subunit): ExTRI2; PMID 17496887
- GAST (gastrin): ExTRI2; PMID 16636659
- MIR193A (microRNA 193a): ExTRI2; PMID 29521232
- TNFSF10 (TNF superfamily member 10): ExTRI2; PMID 22076304
- HMGB1P5 (high mobility group box 1 pseudogene 5): ExTRI2; PMID 12534345
- BUB1B (BUB1 mitotic checkpoint serine/threonine kinase B): ExTRI2; PMID 19139399
- GLI2 (GLI family zinc finger 2): ExTRI2; PMID 18813803
- LIMA1 (LIM domain and actin binding 1): ExTRI2; PMID 24135282
- DNAI1 (dynein axonemal intermediate chain 1): ExTRI2; PMID 31068677
- TP53BP2 (tumor protein p53 binding protein 2): ExTRI2; PMID 15592436
